Caption: ETF, electron-transport flavoprotein; hmp, NO dioxygenase; HYD, hydrogenase; NirBD, assimilatory nitrite reductase; NirK, copper-containing nitrite reductase (NO-forming); NXR, nitrite oxidoreductase; sNOR, NO reductase; PHB, polyhydroxybuterate; poly-P, polyphosphates; SOR, sulfite dehydrogenase; SQR, sulfide/quinone oxidoreductase; PPP, pentose phosphate pathway; TRAP, tripartite ATP-independent periplasmic transporter (TRAP-T); TRK, K+ transporter; RND, resistance-nodulation-division; ATPase, adenosine triphosphatase; ABC, ATP-binding cassette. Enzyme complexes of the electron transport chain are labeled by Roman numerals. Red and orange diamonds represent cytochrome c proteins and quinones, respectively. The legend indicates transport protein classifications.
Paper: Adaptability as the key to success for the ubiquitous marine nitrite oxidizer Nitrococcus. Jessika Füssel, et al. Sci Adv. 2017 Nov;3(11):e1700807. PMC5665590, F2
Pathway figure: Adaptability as the key to success for the ubiquitous marine nitrite oxidizer Nitrococcus
